Organism: Homo sapiens
Source: miRTarBase
Content: experimentally tested microRNA to target interactions; genes are those of the organism named

Weak evidence from HITS-CLIP, PMID 19536157 (8):
DMWD, DNAJC11, DNMT3A, KHNYN, KRTAP19-1, LYRM4, MAP3K9, RARS2

Weak evidence from HITS-CLIP, PMID 21572407 (1):
SMIM19

Weak evidence from HITS-CLIP, PMID 22927820 (1):
SAR1B

Weak evidence from HITS-CLIP, PMID 23313552 (14):
CCDC77, GAPVD1, C1orf174, CNNM3, MTA1, BRIX1, TBC1D19, POLR3D, COX6B1, SPINDOC, PAPOLG, HAVCR1, SLC25A32, KLHL30

Weak evidence from HITS-CLIP, PMID 23706177 (3):
CEP57L1, MACC1, ZDBF2

Weak evidence from HITS-CLIP, PMID 23824327 (8):
CNBP, DESI1, FXYD6, MAK, PLCE1, RBMS2, RPL28, ZNF500

Weak evidence from HITS-CLIP, PMID 24906430 (1):
NOP14

Weak evidence from HITS-CLIP, PMID 27418678 (3):
- P3H2 (prolyl 3-hydroxylase 2)
- EFHC2 (EF-hand domain containing 2)
- RAB21 (RAB21, member RAS oncogene family)

Weak evidence from PAR-CLIP, PMID 20371350 (12):
- AP5Z1 (adaptor related protein complex 5 subunit zeta 1)
- EIF4A1 (eukaryotic translation initiation factor 4A1)
- ISLR2 (immunoglobulin superfamily containing leucine rich repeat 2)
- LLPH (LLP homolog, long-term synaptic facilitation factor)
- MTF2 (metal response element binding transcription factor 2)
- NKAP (NFKB activating protein)
- OTUD7B (OTU deubiquitinase 7B)
- QPCT (glutaminyl-peptide cyclotransferase)
- SLC35E2A (solute carrier family 35 member E2A (pseudogene))
- SSPN (sarcospan)
- TAF8 (TATA-box binding protein associated factor 8)
- TRAF6 (TNF receptor associated factor 6)

Weak evidence from PAR-CLIP, PMID 21572407 (10):
- BMP3 (bone morphogenetic protein 3)
- GGCX (gamma-glutamyl carboxylase)
- MPL (MPL proto-oncogene, thrombopoietin receptor)
- NAA30 (N-alpha-acetyltransferase 30, NatC catalytic subunit)
- NAP1L1 (nucleosome assembly protein 1 like 1)
- NCBP3 (nuclear cap binding subunit 3)
- NCR3LG1 (natural killer cell cytotoxicity receptor 3 ligand 1)
- PMPCA (peptidase, mitochondrial processing subunit alpha)
- RELCH (RAB11 binding and LisH domain, coiled-coil and HEAT repeat containing)
- SRGAP1 (SLIT-ROBO Rho GTPase activating protein 1)

Weak evidence from PAR-CLIP, PMID 22012620 (1):
- ZNF620 (zinc finger protein 620)

Weak evidence from PAR-CLIP, PMID 22100165 (1):
- CNNM2 (cyclin and CBS domain divalent metal cation transport mediator 2)

Weak evidence from PAR-CLIP, PMID 23446348 (38):
- AGTPBP1 (ATP/GTP binding carboxypeptidase 1)
- AMD1 (adenosylmethionine decarboxylase 1)
- ATXN3 (ataxin 3)
- BCL2L13 (BCL2 like 13)
- CBS (cystathionine beta-synthase)
- CDK19 (cyclin dependent kinase 19)
- CERT1 (ceramide transporter 1)
- DFFA (DNA fragmentation factor subunit alpha)
- EBNA1BP2 (EBNA1 binding protein 2)
- ESPL1 (extra spindle pole bodies like 1, separase)
- HACD2 (3-hydroxyacyl-CoA dehydratase 2)
- IGF1 (insulin like growth factor 1)
- KCNE3 (potassium voltage-gated channel subfamily E regulatory subunit 3)
- MED28 (mediator complex subunit 28)
- MRPS16 (mitochondrial ribosomal protein S16)
- MXI1 (MAX interactor 1, dimerization protein)
- NKRF (NFKB repressing factor)
- NPAP1 (nuclear pore associated protein 1)
- OR7D2 (olfactory receptor family 7 subfamily D member 2)
- PDRG1 (p53 and DNA damage regulated 1)
- PGPEP1 (pyroglutamyl-peptidase I)
- PROM2 (prominin 2)
- PTBP2 (polypyrimidine tract binding protein 2)
- RAD51 (RAD51 recombinase)
- SLC30A5 (solute carrier family 30 member 5)
- SLC35E1 (solute carrier family 35 member E1)
- SPTBN2 (spectrin beta, non-erythrocytic 2)
- STEAP3 (STEAP3 metalloreductase)
- TIGAR (TP53 induced glycolysis regulatory phosphatase)
- TMEM41B (transmembrane protein 41B)
- TXNIP (thioredoxin interacting protein)
- ZDHHC18 (zDHHC palmitoyltransferase 18)
- ZNF100 (zinc finger protein 100)
- ZNF250 (zinc finger protein 250)
- ZNF431 (zinc finger protein 431)
- ZNF747 (zinc finger protein 747)
- ZNF799 (zinc finger protein 799)
- ZNF860 (zinc finger protein 860)

Weak evidence from PAR-CLIP, PMID 23592263 (115):
- ABCF1 (ATP binding cassette subfamily F member 1)
- AEN (apoptosis enhancing nuclease)
- ALG8 (ALG8 alpha-1,3-glucosyltransferase)
- ANK1 (ankyrin 1)
- AP1S3 (adaptor related protein complex 1 subunit sigma 3)
- APH1A (aph-1A gamma-secretase subunit)
- ASB16 (ankyrin repeat and SOCS box containing 16)
- ASPH (aspartate beta-hydroxylase)
- AVL9 (AVL9 cell migration associated)
- C19orf53 (chromosome 19 open reading frame 53)
- C3 (complement C3)
- CCDC117 (coiled-coil domain containing 117)
- CD207 (CD207 molecule)
- CDCA4 (cell division cycle associated 4)
- CDKN1A (cyclin dependent kinase inhibitor 1A)
- CEP97 (centrosomal protein 97)
- CERS1 (ceramide synthase 1)
- CES2 (carboxylesterase 2)
- CHSY1 (chondroitin sulfate synthase 1)
- CIAPIN1 (cytokine induced apoptosis inhibitor 1)
- CYP2B6 (cytochrome P450 family 2 subfamily B member 6)
- CYP2C19 (cytochrome P450 family 2 subfamily C member 19)
- DDN (dendrin)
- DNAL1 (dynein axonemal light chain 1)
- DTX3L (deltex E3 ubiquitin ligase 3L)
- EFNB1 (ephrin B1)
- EPN1 (epsin 1)
- FBXL18 (F-box and leucine rich repeat protein 18)
- FNDC3B (fibronectin type III domain containing 3B)
- GLG1 (golgi glycoprotein 1)
- GLO1 (glyoxalase I)
- GNPNAT1 (glucosamine-phosphate N-acetyltransferase 1)
- GNS (glucosamine (N-acetyl)-6-sulfatase)
- GRINA (glutamate ionotropic receptor NMDA type subunit associated protein 1)
- GTF2F1 (general transcription factor IIF subunit 1)
- GXYLT2 (glucoside xylosyltransferase 2)
- HDGF (heparin binding growth factor)
- HDLBP (high density lipoprotein binding protein)
- HIRIP3 (HIRA interacting protein 3)
- IFNLR1 (interferon lambda receptor 1)
- IGFBP4 (insulin like growth factor binding protein 4)
- IRX2-DT (IRX2 divergent transcript)
- KCNK6 (potassium two pore domain channel subfamily K member 6)
- KIF13A (kinesin family member 13A)
- KLHDC3 (kelch domain containing 3)
- KRR1 (KRR1 small subunit processome component)
- KRT80 (keratin 80)
- LAX1 (lymphocyte transmembrane adaptor 1)
- LNPK (lunapark, ER junction formation factor)
- LY6E (lymphocyte antigen 6 family member E)
- MARVELD2 (MARVEL domain containing 2)
- MEIS3P1 (Meis homeobox 3 pseudogene 1)
- MPLKIP (M-phase specific PLK1 interacting protein)
- MRPL12 (mitochondrial ribosomal protein L12)
- MSN (moesin)
- MTMR10 (myotubularin related protein 10)
- MTMR12 (myotubularin related protein 12)
- MXRA7 (matrix remodeling associated 7)
- NACC1 (nucleus accumbens associated 1)
- NDUFA11 (NADH:ubiquinone oxidoreductase subunit A11)
- NLGN2 (neuroligin 2)
- NOS1AP (nitric oxide synthase 1 adaptor protein)
- NUFIP2 (nuclear FMR1 interacting protein 2)
- PARP11 (poly(ADP-ribose) polymerase family member 11)
- PITPNM3 (PITPNM family member 3)
- PKM (pyruvate kinase M1/2)
- PLXND1 (plexin D1)
- POFUT2 (protein O-fucosyltransferase 2)
- POLR2J3 (RNA polymerase II subunit J3)
- PPARA (peroxisome proliferator activated receptor alpha)
- PTGES3L (prostaglandin E synthase 3 like)
- RANGAP1 (Ran GTPase activating protein 1)
- RAP1GDS1 (Rap1 GTPase-GDP dissociation stimulator 1)
- RPRD2 (regulation of nuclear pre-mRNA domain containing 2)
- RRM2 (ribonucleotide reductase regulatory subunit M2)
- RXRB (retinoid X receptor beta)
- SAMD4B (sterile alpha motif domain containing 4B)
- SCO1 (synthesis of cytochrome C oxidase 1)
- SERBP1 (SERPINE1 mRNA binding protein 1)
- SHISA6 (shisa family member 6)
- SIKE1 (suppressor of IKBKE 1)
- SKI (SKI proto-oncogene)
- SLC19A3 (solute carrier family 19 member 3)
- SMOX (spermine oxidase)
- SOCS1 (suppressor of cytokine signaling 1)
- SOX11 (SRY-box transcription factor 11)
- SRSF1 (serine and arginine rich splicing factor 1)
- SSBP2 (single stranded DNA binding protein 2)
- SUV39H1 (SUV39H1 histone lysine methyltransferase)
- TBC1D25 (TBC1 domain family member 25)
- TCOF1 (treacle ribosome biogenesis factor 1)
- TFPI (tissue factor pathway inhibitor)
- THEM6 (thioesterase superfamily member 6)
- TMED10 (transmembrane p24 trafficking protein 10)
- TMEM239 (transmembrane protein 239)
- TMEM81 (transmembrane protein 81)
- TOR1AIP2 (torsin 1A interacting protein 2)
- TRIR (telomerase RNA component interacting RNase)
- TTC39C (tetratricopeptide repeat domain 39C)
- UBE2F (ubiquitin conjugating enzyme E2 F (putative))
- UNC119B (unc-119 lipid binding chaperone B)
- UPK3BL1 (uroplakin 3B like 1)
- UST (uronyl 2-sulfotransferase)
- VMA21 (vacuolar ATPase assembly factor VMA21)
- VPS33A (VPS33A core subunit of CORVET and HOPS complexes)
- VWA1 (von Willebrand factor A domain containing 1)
- WNT7B (Wnt family member 7B)
- ZBTB39 (zinc finger and BTB domain containing 39)
- ZFP69B (ZFP69 zinc finger protein B)
- ZNF17 (zinc finger protein 17)
- ZNF212 (zinc finger protein 212)
- ZNF451 (zinc finger protein 451)
- ZNF587 (zinc finger protein 587)
- ZNF611 (zinc finger protein 611)
- ZNF843 (zinc finger protein 843)

Weak evidence from PAR-CLIP, PMID 24398324 (2):
SLC5A6, SMARCAD1

Weak evidence from PAR-CLIP, PMID 26701625 (60):
- ACBD5 (acyl-CoA binding domain containing 5)
- ADAMTSL1 (ADAMTS like 1)
- ADIRF (adipogenesis regulatory factor)
- ADRM1 (ADRM1 26S proteasome ubiquitin receptor)
- AMBRA1 (autophagy and beclin 1 regulator 1)
- ANKRD52 (ankyrin repeat domain 52)
- ANXA6 (annexin A6)
- AP1S1 (adaptor related protein complex 1 subunit sigma 1)
- ATP8B2 (ATPase phospholipid transporting 8B2)
- CHD4 (chromodomain helicase DNA binding protein 4)
- CPSF7 (cleavage and polyadenylation specific factor 7)
- DDR1 (discoidin domain receptor tyrosine kinase 1)
- EPN2 (epsin 2)
- EVI5 (ecotropic viral integration site 5)
- FAT3 (FAT atypical cadherin 3)
- FGFR1 (fibroblast growth factor receptor 1)
- FOXK1 (forkhead box K1)
- GPS1 (G protein pathway suppressor 1)
- HP1BP3 (heterochromatin protein 1 binding protein 3)
- INAFM1 (InaF motif containing 1)
- IRGQ (immunity related GTPase Q)
- KIAA0513 (KIAA0513)
- KLHL36 (kelch like family member 36)
- KMT2B (lysine methyltransferase 2B)
- LGALS3BP (galectin 3 binding protein)
- LILRA2 (leukocyte immunoglobulin like receptor A2)
- MEF2D (myocyte enhancer factor 2D)
- MRO (maestro)
- MRPL44 (mitochondrial ribosomal protein L44)
- MSI2 (musashi RNA binding protein 2)
- N4BP1 (NEDD4 binding protein 1)
- NFIC (nuclear factor I C)
- NIBAN2 (niban apoptosis regulator 2)
- NPR1 (natriuretic peptide receptor 1)
- NUGGC (nuclear GTPase, germinal center associated)
- PDCL3 (phosducin like 3)
- PGBD4 (piggyBac transposable element derived 4)
- PIGW (phosphatidylinositol glycan anchor biosynthesis class W)
- PLD3 (phospholipase D family member 3)
- PLEKHB2 (pleckstrin homology domain containing B2)
- PLXNA1 (plexin A1)
- PPP2R1A (protein phosphatase 2 scaffold subunit Aalpha)
- PRR27 (proline rich 27)
- PSAP (prosaposin)
- PTPN1 (protein tyrosine phosphatase non-receptor type 1)
- RBM28 (RNA binding motif protein 28)
- SCAMP4 (secretory carrier membrane protein 4)
- SETDB1 (SET domain bifurcated histone lysine methyltransferase 1)
- SIRPA (signal regulatory protein alpha)
- SLC36A2 (solute carrier family 36 member 2)
- SLC6A17 (solute carrier family 6 member 17)
- SLC7A5 (solute carrier family 7 member 5)
- SLC9A7 (solute carrier family 9 member A7)
- SMYD1 (SET and MYND domain containing 1)
- STK35 (serine/threonine kinase 35)
- SUPT4H1 (SPT4 homolog, DSIF elongation factor subunit)
- UNC5B (unc-5 netrin receptor B)
- VPS35 (VPS35 retromer complex component)
- WBP2 (WW domain binding protein 2)
- ZNF609 (zinc finger protein 609)

Weak evidence from PAR-CLIP, PMID 27292025 (61):
- ATP5F1A (ATP synthase F1 subunit alpha)
- SLC41A2 (solute carrier family 41 member 2)
- DOCK11 (dedicator of cytokinesis 11)
- ZNF805 (zinc finger protein 805)
- KCNE4 (potassium voltage-gated channel subfamily E regulatory subunit 4)
- ATP1B4 (ATPase Na+/K+ transporting family member beta 4)
- CHMP1B (charged multivesicular body protein 1B)
- BMPR1A (bone morphogenetic protein receptor type 1A)
- CYP7B1 (cytochrome P450 family 7 subfamily B member 1)
- RBSN (rabenosyn, RAB effector)
- SPCS3 (signal peptidase complex subunit 3)
- FBXO48 (F-box protein 48)
- TACO1 (translational activator of cytochrome c oxidase I)
- LYZ (lysozyme)
- TXNL4B (thioredoxin like 4B)
- HSD17B13 (hydroxysteroid 17-beta dehydrogenase 13)
- CYTH2 (cytohesin 2)
- GNL3L (G protein nucleolar 3 like)
- SNTB2 (syntrophin beta 2)
- NFAT5 (nuclear factor of activated T cells 5)
- FDXACB1 (ferredoxin-fold anticodon binding domain containing 1)
- BRIP1 (BRCA1 interacting DNA helicase 1)
- QTRT2 (queuine tRNA-ribosyltransferase accessory subunit 2)
- PPP1R12B (protein phosphatase 1 regulatory subunit 12B)
- PLAGL2 (PLAG1 like zinc finger 2)
- TAT (tyrosine aminotransferase)
- GMNN (geminin DNA replication inhibitor)
- GLP2R (glucagon like peptide 2 receptor)
- GIPC1 (GIPC PDZ domain containing family member 1)
- GARIN1A (golgi associated RAB2 interactor 1A)
- PKNOX1 (PBX/knotted 1 homeobox 1)
- NUDT19 (nudix hydrolase 19)
- TGS1 (trimethylguanosine synthase 1)
- RNF125 (ring finger protein 125)
- OPRK1 (opioid receptor kappa 1)
- GDPGP1 (GDP-D-glucose phosphorylase 1)
- MAN1C1 (mannosidase alpha class 1C member 1)
- ESCO2 (establishment of sister chromatid cohesion N-acetyltransferase 2)
- CLN8 (CLN8 transmembrane ER and ERGIC protein)
- PRPS1 (phosphoribosyl pyrophosphate synthetase 1)
- PDGFB (platelet derived growth factor subunit B)
- GABARAP (GABA type A receptor-associated protein)
- RIMBP3C (RIMS binding protein 3C)
- HSD17B12 (hydroxysteroid 17-beta dehydrogenase 12)
- DYNC1LI2 (dynein cytoplasmic 1 light intermediate chain 2)
- RC3H1 (ring finger and CCCH-type domains 1)
- SLC25A16 (solute carrier family 25 member 16)
- ZFP42 (ZFP42 zinc finger protein)
- SLC2A5 (solute carrier family 2 member 5)
- HACE1 (HECT domain and ankyrin repeat containing E3 ubiquitin protein ligase 1)
- LRRD1 (leucine rich repeats and death domain containing 1)
- DUSP9 (dual specificity phosphatase 9)
- STYX (serine/threonine/tyrosine interacting protein)
- RHOF (ras homolog family member F, filopodia associated)
- TANK (TRAF family member associated NFKB activator)
- LAT2 (linker for activation of T cells family member 2)
- SPTLC3 (serine palmitoyltransferase long chain base subunit 3)
- ABCF3 (ATP binding cassette subfamily F member 3)
- TGIF1 (TGFB induced factor homeobox 1)
- ZDHHC24 (zDHHC palmitoyltransferase 24)
- TTC22 (tetratricopeptide repeat domain 22)

microRNA: hsa-miR-6851-5p
